Reaction class: C5a-C6a:N1a+*-*+O6a:C1y+O5a-C1y+O6a
KEGG reaction class RC02596 (atom-type changes at the reaction centre, the different atoms and the matched atoms)

Substrate-product pairs
- L-Proline / L-Prolinamide
- L-Pipecolate / (S)-Piperidine-2-carboxamide
- UDP-N-acetyl-D-galactosaminuronic acid / UDP-2-acetamido-2-deoxy-alpha-D-galacturonamide
- (R)-Piperazine-2-carboxamide / (R)-Piperazine-2-carboxylate
- (S)-Piperazine-2-carboxamide / (S)-Piperazine-2-carboxylate

Reactions
- (R)-Piperazine-2-carboxamide + H2O <=> (R)-Piperazine-2-carboxylate + Ammonia (R09647)
- (S)-Piperazine-2-carboxamide + H2O <=> (S)-Piperazine-2-carboxylate + Ammonia (R09649)
- L-Prolinamide + H2O <=> L-Proline + Ammonia (R09650)
- (S)-Piperidine-2-carboxamide + H2O <=> L-Pipecolate + Ammonia (R09680)
- UDP-N-acetyl-D-galactosaminuronic acid + ATP + L-Glutamine + H2O <=> UDP-2-acetamido-2-deoxy-alpha-D-galacturonamide + AMP + L-Glutamate + Diphosphate (R12590)

Pathways
- Biosynthesis of various nucleotide sugars (rn00541)
- Metabolic pathways (rn01100)
- Biosynthesis of nucleotide sugars (rn01250)

Orthologs
- glutamine-dependent amidotransferase [EC:6.3.5.-] (K24327)
